Protein: PPP1R14A (protein phosphatase 1 regulatory inhibitor subunit 14A)
Species: Sus scrofa
Database: PhosphoSitePlus regulatory sites
Protein type: Inhibitor; Protein phosphatase, regulatory subunit
UniProt: BAA22995

Modified sites with a known effect (1):
- T38 phosphorylation: QKRHARVtVKYDRRE | domain PP1_inhibitor | function: activity, induced; protein conformation | PMID 11517233; 18073109
